Organism: Homo sapiens
EC: 3.4.24.-
Location: Secreted; extracellular space; extracellular matrix
General function: Involved in metalloendopeptidase activity
Specific function: Cleaves aggrecan, a cartilage proteoglycan, and may be involved in its turnover. Has angiogenic inhibitor activity. Active metalloprotease, which may be associated with various inflammatory processes as well as development of cancer cachexia. May play a critical role in follicular rupture
Domains: TSP_1 (PF00090), ADAM_spacer1 (PF05986), Pep_M12B_propep (PF01562), Reprolysin (PF01421)

Associated metabolites
Chondroitin; Chondroitin sulfate

Gene Ontology
Component: extracellular region part; extracellular matrix; proteinaceous extracellular matrix
Function: cation binding; metalloendopeptidase activity; endopeptidase activity; transition metal ion binding; hydrolase activity; catalytic activity; binding; zinc ion binding; metal ion binding; ion binding; peptidase activity; peptidase activity, acting on l-amino acid peptides; metallopeptidase activity
Process: metabolic process; protein metabolic process; macromolecule metabolic process; proteolysis

References
PMID 17974005, PMID 10830953, PMID 10718198, PMID 10438512, PMID 10785405

Protein: A disintegrin and metalloproteinase with thrombospondin motifs 1 (gene ADAMTS1, UniProt Q9UHI8, HMDBP07253, locus 21q21.2); also called ADAM-TS 1, ADAM-TS1, ADAMTS-1, METH-1